Regulation of rice Hd3a and RFT1 expression by photoperiod
Photoperiodic Flowering: Time Measurement Mechanisms in Leaves. Young Hun Song, et al. Annu Rev Plant Biol. ;66:441-464. PMC4414745, F4

Regulation of rice Hd3a and RFT1 expression by photoperiod. (a) The regulatory network controlling expression of Hd3a and RFT1. In rice, the critical day length required for floral induction is determined by two distinct pathways, Hd1-Hd3a and Ghd7-Ehd1-Hd3a/RFT1, which are regulated by the circadian clock and light signaling. The circadian clock regulates diurnal expression of Hd1 through OsGI function. Hd1, which potentially forms a complex with NF-Y, activates Hd3a expression in short days but suppresses it in long days. Red light converts Hd1 activity from activating to repressing Hd3a expression via PHYB. This repressive activity is enhanced by Hd6, which encodes the α subunit of CK2. Expression of Ehd1 and Ghd7 is controlled by the circadian clock and light signaling. Ehd1 activates expression of Hd3a and RFT1 independently of Hd1. OsGI regulates Ehd1 expression by activating OsMADS51 expression, setting a blue-light-dependent gate around dawn. Ghd7 acts as a repressor of Ehd1 expression, and Hd16 promotes repressive activity of Ghd7, potentially through phosphorylation. The Ghd7 transcript is induced by light and increased by lengthening photoperiods. Phytochrome is required for light-dependent-induction of Ghd7. In short-day conditions, low induction of Ghd7 allows induction of Ehd1 to activate Hd3a expression. When day length increases above the critical short-day-length that is required for flowering, Ghd7 is highly induced and is sufficient to suppress Ehd1 and Hd3a expression. Disruption of the circadian clock by decreasing activity of OsELF3-1 and OsPRR37 affects daily expression of floral regulators. OsELF3-1 negatively regulates expression of OsGI, OsPRR37, and Ghd7 in both long- and short-day conditions. OsPRR37 preferentially affects long-day flowering by suppressing Hd3a expression. Upstream regulators of Ehd1 and Ghd7, which contribute to flowering in long-day conditions, are indicated in the blue oval. Long-day-dependent induction of Ehd1 is promoted when OsMADS50 suppresses the negative regulators Ghd7 and OsLFL1. OsLFL1 is also negatively regulated by the OsVIL2-OsEMF2b complex, which is responsible for increasing repressive histone marks (H3K27me3). Lvp1/SDG724 activates OsMADS50 expression by increasing H3K36 methylation. Two plant-homeodomain-containing proteins, OsTrx1/SDG723 and Ehd3, downregulate Ghd7 expression to activate Ehd1 transcription in long-day conditions. Clock marks on each protein symbol indicate that the circadian clock regulates its expression. (b) Diurnal expression of floral regulators. Ghd7 has higher phytochrome-dependent, red-light inducibility around dawn in long-day conditions, shifting to midnight in short-day conditions (orange shaded area). Ehd1 has higher blue-light-dependent inducibility around dawn in both long- and short-day conditions (blue shaded area). In long days, red light induces Ghd7 transcription, leading to suppression of Ehd1 and Hd3a expression. Accumulation of Hd1 transcript in the presence of light suppresses Hd3a expression through PHYB function. In short days, weak expression of Ghd7 allows induction of the Ehd1 gene, leading to activation of Hd3a expression. Under these conditions and through a parallel pathway, Hd1 expression occurs mainly during nighttime and also acts as an activator of Hd3a.

Automatic matches of the figure's words to Homo sapiens gene names (unchecked): EHD3, EHD1, RFT1
